aurofusarin
Homo sapiens, Comparative Toxicogenomics Database, MeSH C083578

Aurofusarin results in increased activity of protein:
- CYP1A1 (PMID 29248571)

Aurofusarin results in increased expression of mRNA:
- CYP1A1 (PMID 29248571)

Aurofusarin results in decreased activity of protein:
- TOP2A (PMID 29248571)

Aurofusarin results in increased expression of protein:
- TP53 (PMID 29248571)

Effects on cell and tissue processes:
- aurofusarin results in decreased actin cytoskeleton organization, in Colon, Cell Line (PMID 29248571)
- aurofusarin results in decreased cell population proliferation, in HT29 Cells (PMID 29248571)
- aurofusarin results in decreased cell population proliferation, in Colon, Cell Line (PMID 29248571)
- aurofusarin results in increased cellular response to DNA damage stimulus, in HT29 Cells (PMID 29248571)
- aurofusarin results in decreased glutathione biosynthetic process, in HT29 Cells (PMID 29248571)
- aurofusarin results in increased negative regulation of mitotic cell cycle, in HT29 Cells (PMID 29248571)
- aurofusarin results in decreased oxidoreductase activity, in HT29 Cells, Mitochondria (PMID 29248571)
- aurofusarin results in decreased oxidoreductase activity, in Colon, Cell Line, Mitochondria (PMID 29248571)
- aurofusarin results in increased reactive oxygen species biosynthetic process, in HT29 Cells (PMID 29248571)
